Pathway figure: Comparative Genomics of Members of the Genus Defluviicoccus With Insights Into Their Ecophysiological Importance
Paper: Comparative Genomics of Members of the Genus Defluviicoccus With Insights Into Their Ecophysiological Importance. Irina Bessarab, et al. Front Microbiol. 2022;13:834906. PMC9041414, F6

Caption: Glycogen and trehalose biosynthetic pathways conserved in members of the genus Defluviicoccus, based on Figure 1 of . The tabulation on the right lists the enzymes and presence of encoding genes in the 9 genomes analyzed in this study, using the following numeric key: 1: Defluviicoccus vanus; 2: Ca. Defluviicoccus tetraformis TF071; 3: Ca. Defluviicoccus. sp. SSA4; 4: Ca. Defluviicoccus Fred MAXAC 307; 5: Ca. Defluviicoccus Fred MAXAC 378; 6: Defluviicoccus GAO-HK; 7: Ca. D. seviourii; 8: Ca. Defluviicoccus Kalu MAXAC 148; 9: Defluviicoccus bin129. A closed circle • denotes genes not identified in the corresponding genome. Full enzyme names as follows: pgm, phosphoglucomutase; glgC, glucose-1-phosphate adenylyltransferase; glgA, glycogen synthase; glgB, 1,4-alpha-glucan branching enzyme; glgP, glycogen phosphorylase; glgX, glycogen debranching enzyme; treX, maltooligosyltrehalose synthase; treY, maltooligosyl trehalose synthase; treZ, malto-oligosyltrehalose trehalohydrolase; treS, trehalose synthase/amylase; pep2, maltokinase; glgE, alpha-1,4-glucan:maltose-1- phosphate maltosyltransferase; galU, UTP-glucose-1-phosphate uridylyltransferase; otsA, trehalose-6-phosphate synthase; otsB, trehalose-phosphate phosphatase; ndvA, beta-(1– > 2)glucan export ATP-binding/permease protein. *This appears to be a single type of glycogen debranching enzyme in the genus Defluviicoccus; dashed line in pathway schematic. **As described by , in all genomes except D. vanus, pep2 (maltokinase) formed a single continuous sequence with treS and identity was confirmed by sequence alignments; see .
